# Butabarbital sodium (USP)
KEGG drug D00699
Also called: Secbutabarbital sodium (INN); Butabarb (TN); Butisol sodium (TN)

[Properties]
- Formula: C10H15N2O3. Na
- Exact mass: 234.0980
- Mol weight: 234.23

[Efficacy]
- Sedative-hypnotic

[Pathways of the targets]
- Neuroactive ligand-receptor interaction (hsa04080)
- GABAergic synapse (hsa04727)

[Class]
- Neuropsychiatric agent
- DG01837  Barbiturate sedative-hypnotics

[Classification]
- Drug groups > Neuropsychiatric agent > DG01837  Barbiturate sedative-hypnotics > DG01308  Butabarbital
- Target-based classification of drugs > Ion channels > Ligand-gated ion channels > GABA (ionotropic) > GABR

[Comment]
- Barbiturates
- Chemical structure group: DG01308

[Cross-references]
- CAS: 143-81-7
- PubChem: 7847764
- ChEBI: 3229
- LigandBox: D00699
- J-GLOBAL: J9.745D
